aspyridone A biosynthetic gene cluster (FunBGCs FBGC00284)

Organism: Aspergillus nidulans FGSC A4
Core enzymes: PKS-NRPS

Genes, in cluster order
- apdB (ANIA_08408; CBF80479.1; 498 aa, -): cytochrome P450 monooxygenase ApdB
- apdC (ANIA_08409; CBF80481.1; 354 aa, +): trans-acting enoylreductase ApdC
- apdD (ANIA_08410; CBF80483.1; 589 aa, +): FAD-dependent monooxygenase ApdD
- apdE (ANIA_08411; CBF80485.1; 520 aa, -): cytochrome P450 monooxygenase ApdE
- apdA (ANIA_08412; CBF80487.1; 3930 aa, +): nonribosomal peptide synthetase-polyketide synthase ApdA
- apdF (ANIA_08413; CBF80489.1; 419 aa, -): major facilitator superfamily transporter ApdF
- apdR (ANIA_08414; CBF80491.1; 730 aa, +): transcription factor ApdR

References: PMID 17369821, doi:10.1038/nchembio869